Organism: Methanosarcina barkeri (strain Fusaro / DSM 804)

Sub-pathway: 5-amino-1-(5-phospho-D-ribosyl)imidazole from N(2)-formyl-N(1)-(5-phospho-D-ribosyl)glycinamide
Step 1 of 2: Phosphoribosylformylglycinamidine synthase subunit PurL, gene purL (Mbar_A0536), UniProt Q46F25, EC 6.3.5.3
  N(2)-formyl-N(1)-(5-phospho-beta-D-ribosyl)glycinamide + L-glutamine + ATP + H2O = 2-formamido-N(1)-(5-O-phospho-beta-D-ribosyl)acetamidine + L-glutamate + ADP + phosphate + H(+) [RHEA:17129]
  Location: Cytoplasm
  Function: Part of the phosphoribosylformylglycinamidine synthase complex involved in the purines biosynthetic pathway. Catalyzes the ATP-dependent conversion of formylglycinamide ribonucleotide (FGAR) and glutamine to yield formylglycinamidine ribonucleotide (FGAM) and glutamate. The FGAM synthase complex is composed of three subunits. PurQ produces an ammonia molecule by converting glutamine to glutamate. PurL transfers the ammonia molecule to FGAR to form FGAM in an ATP-dependent manner. PurS interacts with PurQ and PurL and is thought to assist in the transfer of the ammonia molecule from PurQ to PurL.
  Evidence for the pathway: by sequence model
Step 1 of 2: Phosphoribosylformylglycinamidine synthase subunit PurQ, gene purQ (Mbar_A2755), UniProt Q468N4, EC 6.3.5.3, 3.5.1.2
  N(2)-formyl-N(1)-(5-phospho-beta-D-ribosyl)glycinamide + L-glutamine + ATP + H2O = 2-formamido-N(1)-(5-O-phospho-beta-D-ribosyl)acetamidine + L-glutamate + ADP + phosphate + H(+) [RHEA:17129]
  L-glutamine + H2O = L-glutamate + NH4(+) [RHEA:15889]
  Location: Cytoplasm
  Evidence for the pathway: by sequence model
Step 2 of 2: Phosphoribosylformylglycinamidine cyclo-ligase, gene purM (Mbar_A0862), UniProt Q46E56, EC 6.3.3.1
  2-formamido-N(1)-(5-O-phospho-beta-D-ribosyl)acetamidine + ATP = 5-amino-1-(5-phospho-beta-D-ribosyl)imidazole + ADP + phosphate + H(+) [RHEA:23032]
  Location: Cytoplasm
  Evidence for the pathway: by sequence model

Sub-pathway: 5-amino-1-(5-phospho-D-ribosyl)imidazole-4-carboxamide from 5-amino-1-(5-phospho-D-ribosyl)imidazole-4-carboxylate
Step 1 of 2: Phosphoribosylaminoimidazole-succinocarboxamide synthase, gene purC (Mbar_A0531), UniProt Q46F30, EC 6.3.2.6
  5-amino-1-(5-phospho-D-ribosyl)imidazole-4-carboxylate + L-aspartate + ATP = (2S)-2-[5-amino-1-(5-phospho-beta-D-ribosyl)imidazole-4-carboxamido]succinate + ADP + phosphate + 2 H(+) [RHEA:22628]
  Evidence for the pathway: by sequence model

Sub-pathway: 5-formamido-1-(5-phospho-D-ribosyl)imidazole-4-carboxamide from 5-amino-1-(5-phospho-D-ribosyl)imidazole-4-carboxamide (formate route)
Step 1 of 1: 5-formaminoimidazole-4-carboxamide-1-(beta)-D-ribofuranosyl 5'-monophosphate synthetase, gene purP (Mbar_A1334), UniProt Q46CU6, EC 6.3.4.23
  5-amino-1-(5-phospho-beta-D-ribosyl)imidazole-4-carboxamide + formate + ATP = 5-formamido-1-(5-phospho-D-ribosyl)imidazole-4-carboxamide + ADP + phosphate [RHEA:24836]
  Cofactors: Mg(2+), Mn(2+)
  Evidence for the pathway: by sequence model

Sub-pathway: N(1)-(5-phospho-D-ribosyl)glycinamide from 5-phospho-alpha-D-ribose 1-diphosphate
Step 2 of 2: Phosphoribosylamine--glycine ligase, gene purD (Mbar_A3513), UniProt Q465Q9, EC 6.3.4.13
  5-phospho-beta-D-ribosylamine + glycine + ATP = N(1)-(5-phospho-beta-D-ribosyl)glycinamide + ADP + phosphate + H(+) [RHEA:17453]
  Cofactors: Mg(2+), Mn(2+)
  Evidence for the pathway: by sequence model

Pathway: IMP biosynthesis via de novo pathway (purine metabolism) in Methanosarcina barkeri (strain Fusaro / DSM 804).
